Automatic matches of the figure's words to Homo sapiens gene names (unchecked): NGF, EGF, PDK1, TSC2, RHEB

Caption: Schematic representation of mammalian target of rapamycin (mTOR) signaling pathway regulation. When various ligands such as nerve growth factor (NGF)/epidermal growth factor (EGF)/interleukin (IL)-17/IL-22 bind to their receptor tyrosine kinases (RTKs) result in phosphorylation of tyrosine sites. The phosphorylated tyrosine residues serve as docking sites for downstream pathways including phosphatidylinositol 3-kinase (PI3K)/AKT. AKT phosphorylates various downstream substrates like mTORC1 which involved in the regulation of a range of cellular functions such as proliferation, survival, activation, differentiation, and migration
Paper: mTOR Signaling Cascade in Psoriatic Disease: Double Kinase mTOR Inhibitor a Novel Therapeutic Target. Smriti K Raychaudhuri, et al. Indian J Dermatol. 2014 Jan-Feb;59(1):67-70. PMC3884931, F1
Pathway figure: Mammalian target of rapamycin (mTOR) signaling pathway regulation
